Organism: Coxiella burnetii (strain CbuG_Q212) (Coxiella burnetii (strain Q212))

Sub-pathway: protein N(6)-(lipoyl)lysine from octanoyl-[acyl-carrier-protein]
Step 1 of 2: Octanoyltransferase, gene lipB (CbuG_0746), UniProt B6IZL5, EC 2.3.1.181
  octanoyl-[ACP] + L-lysyl-[protein] = N(6)-octanoyl-L-lysyl-[protein] + holo-[ACP] + H(+) [RHEA:17665]
  Location: Cytoplasm
  Evidence for the pathway: by sequence model
Step 2 of 2: Lipoyl synthase, gene lipA (CbuG_0745), UniProt B6IZL4, EC 2.8.1.8
  [[Fe-S] cluster scaffold protein carrying a second [4Fe-4S](2+) cluster] + N(6)-octanoyl-L-lysyl-[protein] + 2 oxidized [2Fe-2S]-[ferredoxin] + 2 S-adenosyl-L-methionine + 4 H(+) = [[Fe-S] cluster scaffold protein] + N(6)-[(R)-dihydrolipoyl]-L-lysyl-[protein] + 4 Fe(3+) + 2 hydrogen sulfide + 2 5'-deoxyadenosine + 2 L-methionine + 2 reduced [2Fe-2S]-[ferredoxin] [RHEA:16585]
  Cofactors: [4Fe-4S] cluster
  Location: Cytoplasm
  Function: Catalyzes the radical-mediated insertion of two sulfur atoms into the C-6 and C-8 positions of the octanoyl moiety bound to the lipoyl domains of lipoate-dependent enzymes, thereby converting the octanoylated domains into lipoylated derivatives.
  Evidence for the pathway: by sequence model

Pathway: protein lipoylation via endogenous pathway (protein modification) in Coxiella burnetii (strain CbuG_Q212) (Coxiella burnetii (strain Q212)).
